Valinomycin
Homo sapiens, Comparative Toxicogenomics Database, MeSH D014634

Valinomycin results in decreased activity of protein:
- ABCB11 (PMID 12739759)

Valinomycin results in increased activity of protein:
- CASP3 (PMID 28157593)

Valinomycin results in increased cleavage of protein:
- CASP3 (PMID 18926839)

Interactions in context:
- Valinomycin binds to and results in decreased activity of ESR1 protein (PMID 25752796)
- Valinomycin binds to and results in decreased activity of ESR2 protein (PMID 25752796)
- Valinomycin binds to and results in decreased activity of THRA protein (PMID 25752796)

Effects on cell and tissue processes:
- Valinomycin affects ATP metabolic process, in Hep G2 Cells (PMID 32949729)
- Valinomycin affects ATP metabolic process, in Induced Pluripotent Stem Cells (PMID 32949729)
- Valinomycin affects ATP metabolic process, in Neural Stem Cells (PMID 32949729)
- [Valinomycin affects ATP metabolic process] which results in decreased abundance of Adenosine Triphosphate, in Hep G2 Cells (PMID 32949729)
- [Valinomycin affects ATP metabolic process] which results in decreased abundance of Adenosine Triphosphate, in Induced Pluripotent Stem Cells (PMID 32949729)
- [Valinomycin affects ATP metabolic process] which results in decreased abundance of Adenosine Triphosphate, in Neural Stem Cells (PMID 32949729)
- Valinomycin results in increased negative regulation of cell population proliferation, in Hep G2 Cells (PMID 32949729)
- Valinomycin results in increased negative regulation of cell population proliferation, in Induced Pluripotent Stem Cells (PMID 32949729)
- Valinomycin results in increased negative regulation of cell population proliferation, in Neural Stem Cells (PMID 32949729)
- Valinomycin results in increased negative regulation of mitochondrial membrane potential, in Hep G2 Cells, Mitochondria (PMID 32730863)
- Valinomycin results in increased negative regulation of mitochondrial membrane potential, in Caco-2 Cells (PMID 33554279)
- Valinomycin results in increased negative regulation of mitochondrial membrane potential, in Hepatocytes, Cell Line, Tumor (PMID 33554279)
